Hydrogen sulfide biosynthesis in Rhodopseudomonas palustris (strain BisA53)

Class: Sulfur metabolism

Sub-pathway: sulfite from sulfate
Step 1 of 3: Sulfate adenylyltransferase subunit 2, gene cysD (RPE_0334), UniProt Q07UU1, EC 2.7.7.4
  sulfate + ATP + H(+) = adenosine 5'-phosphosulfate + diphosphate [RHEA:18133]
  Evidence for the pathway: by sequence model
